EC 3.2.1.4: cellulase (BRENDA) (part 43 of 49)
Reaction: endohydrolysis of (1->4)-beta-D-glucosidic linkages in cellulose, lichenin and cereal beta-D-glucans

Cloning (continued):
- expression of chimeric enzymes in Escherichia coli. The proteins are produced in high yields in but aggregated in inclusion bodies.The fusion protein SSO1949-CelA-SSO1949, that consists of 193 amino acids SSO1949 followed by 76 amino acids CelA and 39 amino acids SSO1949, is inactive with the substrate N-[2-N-[(S-(4-deoxy-4-dimethylamino-phenylazophenylthioureido-beta-D-glucopyranosyl)-(1->4)-beta-D-glucopyranosyl-(1->4)-beta-D-glucopyranosyl-(1->4)-beta-D-glucopyranosyl-(1->4)-beta-D-glucopyranosyl-(1->4)-beta-D-glucopyranosyl)-2-thioacetyl]aminoethyl]-1-naphthylamine-5-sulfonate. The fusion protein CelA-SSO1949-CelA, that consists of 70 amino acids CelA followed by 163 amino acids SSO1949 and 29 amino acids CelA, shows activity with the substrate N-[2-N-[(S-(4-deoxy-4-dimethylamino-phenylazophenylthioureido-beta-D-glucopyranosyl)-(1->4)-beta-D-glucopyranosyl-(1->4)-beta-D-glucopyranosyl-(1->4)-beta-D-glucopyranosyl-(1->4)-beta-D-glucopyranosyl-(1->4)-beta-D-glucopyranosyl)-2-thioacetyl]aminoethyl]-1-naphthylamine-5-sulfonate that is comparable to the native enzyme from Sulfolobus and shows a temperature optimum of approximately 85°C and a pH optimum of approximately pH 3 thus retaining the advantageous properties of the Sulfolobus parent enzyme; Thermotoga maritima [Kufner 2013]
- expression of chimeric enzymes in Escherichia coli. The proteins are produced in high yields in but aggregated in inclusion bodies.The fusion protein SSO1949-CelA-SSO1949, that consists of 193 amino acids SSO1949 followed by 76 amino acids CelA and 39 amino acids SSO1949, is inactive with the substrate N-[2-N-[(S-(4-deoxy-4-dimethylamino-phenylazophenylthioureido-beta-D-glucopyranosyl)-(1->4)-beta-D-glucopyranosyl-(1->4)-beta-D-glucopyranosyl-(1->4)-beta-D-glucopyranosyl-(1->4)-beta-D-glucopyranosyl-(1->4)-beta-D-glucopyranosyl)-2-thioacetyl]aminoethyl]-1-naphthylamine-5-sulphonate. The fusion protein CelA-SSO1949-CelA, that consists of 70 amino acids CelA followed by 163 amino acids SSO1949 and 29 amino acids CelA, shows activity with the substrate N-[2-N-[(S-(4-deoxy-4-dimethylamino-phenylazophenylthioureido-beta-D-glucopyranosyl)-(1->4)-beta-D-glucopyranosyl-(1->4)-beta-D-glucopyranosyl-(1->4)-beta-D-glucopyranosyl-(1->4)-beta-D-glucopyranosyl-(1->4)-beta-D-glucopyranosyl)-2-thioacetyl]aminoethyl]-1-naphthylamine-5-sulphonate that is comparable to the native enzyme from Sulfolobus and shows a temperature optimum of approximately 85°C and a pH optimum of approximately pH 3 thus retaining the advantageous properties of the Sulfolobus parent enzyme; Saccharolobus solfataricus [Kufner 2013]
- expression of genes cbh1, cbh2, egl1, egl3 in Escherichia coli under control, of cellulase and xylanase promoters, different constructs, overview; Trichoderma reesei [Rahman 2009a]
- expression of His-tagged CcCel6C in Escherichia coli strain BL21(DE3); Coprinopsis cinerea [Liu 2010]
- expression of His-tagged Rucel5B in Escherichia coli strain BL21(DE3); uncultured rumen bacterium [Bao 2011]
- expression of His6-tagged wild-type and truncated mutant cellulase in Escherichia coli strain BL21; Acetivibrio thermocellus [Ahmed 2009]
- expression of mutant enzymes in Escherichia coli; Pyrococcus horikoshii [Kim 2007]
- expression of N-terminally truncated SSO1949 in Escherichia coli; Saccharolobus solfataricus [Huang 2005b]
- expression of SSO1354 in Nicotiana tabacum; Saccharolobus solfataricus [Klose 2012]
- expression of the fusion enzyme (EG-M-Xyn) of endoglucanase (cellulase) from Teleogryllus emma and xylanase from Thermomyces lanuginosus in Yarrowialipolytica; Teleogryllus emma [Chen 2018b]
- expression of truncated enzyme in Escherichia coli; Ruminiclostridium cellulolyticum [Gaudin 2000]
- expression of wild-type and mutant enzymes in Escherichia coli strain BL21 (DE3 pLysS), subcloning in strain DH5alpha; Cellulomonas fimi [Cockburn 2011]
- expression of wild-type and mutant enzymes in Escherichia coli strain BL21(DE3); Pyrococcus horikoshii [Kim 2011a]
- exprression in Aspergillus niger; Trichoderma reesei, Trichoderma citrinoviride [Sandgren 2005]
- fusion protein of glutathione-S-transferase and the catalytic domain of endoglucanase G; Fibrobacter succinogenes [Iyo 1996]
- gene 168cel5 or eglS, recombinant expression of the enzyme, in an expression construct comprising DNA sequences encoding P43 promoter, signal peptide of Bacillus subtilis nprB, and mature Bacillus subtilis strain 168 Cel5 residues 30-499, in Paenibacillus sp. strain CAA11; Bacillus subtilis [Kim 2018]
- gene bgl7A, overexpression in Pichia pastoris strain GS115; Bispora sp. MEY-1 [Luo 2010]
- gene bp_cel9A, DNA and amino acid sequence determination and analysis, sequence comparisons and phylogenetic analysis, recombinant expression of His-tagged enzyme in Escherichia coli strain BL21; uncultured bacterium [Schroeder 2018]
- gene cel9 or celA, DNA and amino acid sequence determination and analysis, phylogenetic analysis, recombinant expression of His-tagged enzyme in Escherichia coli strain BL21(DE3); Bacillus licheniformis [de Araujo 2019]
- gene Celf_1230, DNA and amino acid sequence determination and analysis, sequence comparisons, codon-optimized, recombinant expression of N-terminally His-tagged enzyme in Escherichia coli; Cellulomonas fimi [Saxena 2018]
- gene Celf_3184, sequence comparisons, recombinant expression; Cellulomonas fimi [Saxena 2018]
- gene celI15, DNA and amino acid sequence determination and analysis, functional expression in Escherichia coli strain BL21(DE3) as extracellular enzyme, subcloning in Escherichia coli strain JM109; Bacillus subtilis [Yang 2010]
- gene CelL15, DNA and amino acid sequence determination and analysis, sequence comparisosns, expression in Escherichia coli strain BL21 (DE3); Bacillus subtilis [Li 2009]
- gene CelL73, DNA and amino acid sequence determination and analysis, sequence comparisosns, expression in Escherichia coli strain BL21 (DE3); Bacillus subtilis [Li 2009]
- gene celQ, sequence comparisons, recombinant expression of truncated and point mutant enzymes in Escherichia coli strain BL21(DE3); Acetivibrio thermocellus [Jeng 2019]
- gene celX, recombinant overexpression of His-tagged enzyme in Escherichia coli strain BL21(DE3); Pseudoalteromonas sp. DY3 [Basit 2018]
- gene ctendo7, DNA and amino acid sequence determination and analysis, sequence comparisons, recombinant expression of C-terminally His6-tagged enzyme in Pichia pastoris strain GS115; Thermochaetoides thermophila [Hua 2018]
- gene eg1, recombinant expression in Pichia pastoris strains GS115 and X33, enzyme EG1 folding and secretion efficiency from the endoplasmic reticulum is best enhanced by co-overexpression of chaperone HAC1 in the host strain GS115 harboring eight EG1 copies, subcloning in Escherichia coli strain TOP10, quantitative PCR expression analysis, method evaluation and optimization for high enzyme production; Volvariella volvacea [Li 2018c]
- gene egl3, subcloning in Escherichia coli strain DH5alpha; Trichoderma reesei [Rahman 2009b]
- gene Fpcel45a, DNA and amino acid sequence determination and analysis, phylogenetic tree of fungal proteins belonging to GH family 45, recombinant expression of His-tagged enzyme in Pichia pastoris strain GS115; Fomitopsis palustris [Cha 2018]
- gene ge40, DNA and amino acid sequence determination and analysis, sequence comparisons, genetic structure of the cloning construct, cloning with a signal peptide sequence derived from the endoxylanse (EC 3.2.1.8) encoding gene GtxynA1 from Geobacillus thermodenitrificans strain T12, overview. Recombinant expression of the enzyme in Escherichia coli strain BL21(DE3) (under control of the lac operator) and in Geobacillus thermodenitrificans strain T12; Geobacillus thermodenitrificans [Daas 2018]
- gene mgCel6A, recombinant expression of His-tagged wild-type and mutant enzyme from codon-optimized gene in Escherichia coli strain TOP10; uncultured bacterium [Jensen 2018]
- gene nmGH45, cloned from saline-alkaline lake soil microbial metagenomic DNA, DNA and amino acid sequence determination and analysis, sequence comparisons, recombinant expression in Pichia pastoris strain GS115, co-expression of molecular chaperone BIP enhances enzyme protein secretion by 20%, but chaperones PDI and HAC1 have limited influences; uncultured bacterium [Zhao 2018]
- gene ssgluc, sequence comparisons, recombinant expression of N-terminally His-tagged enzyme in Escherichia coli strain Rosetta-gami B (DE3), subcloning in Escherichia coli strain DH5alpha; Saccharolobus shibatae [Boyce 2018]
- gene vul_cel5A, DNA and amino acid sequence determination and analysis, sequence comparisons, recombinant expression of His-tagged enzyme in Escherichia coli strain C43; uncultured archaeon [Suleiman 2019]
- genes Tfu_1627, Tfu_1074, Tfu_2176, and Tfu_0901, encoding endo-1,4-beta-glucanases, expression analysis during stationary and exponential growth, overview; Thermobifida fusca [Deng 2010]
- heterologous expression in Talaromyces cellulolyticus under the control of a glucoamylase promoter of Talaromyces cellulolyticus. The characteristics of the enzyme are almost same as those prepared by Escherichia coli; Pyrococcus horikoshii, Pyrococcus furiosus [Kishishita 2015]
- heterologously expressed in Pichia pastoris; Thermochaetoides thermophila [Hua 2018]
- high level expression in tobacco chloroplast.; Pyrococcus horikoshii [Nakahira 2013]
- hybrid cellulase with the Thermomonospora fusca E2 cellulose-binding domain at its C terminus joined to the Prevotella ruminicola 40500 Da carboxymethylcellulase, expression in Escherichia coli; Prevotella ruminicola [Maglione 1992]
- mature enzyme, enzyme containing signal peptide, and a glutathione-S-transferase/carboxymethylcellulase fusion protein, expression in Escherichia coli; Komagataeibacter xylinus [Koo 1998]
- N-terminally truncated mutant DELTA1-90 is expressed as a soluble protein in Pichia pastoris; Brassica napus [Molhoj 2001]
- overexpressed in a tropical Leguminosae tree, sengon (Paraserianthes falcataria), by the Agrobacterium tumefaciens method, increases the length and width of stems with larger leaves, which shows a moderately higher density of green color than leaves of the wild type. The pairs of leaves on the transgenic plants close more slowly during sunset than those on the wild-type plants. When main veins from each genotype are excised and placed on a paper towel, however, the leaves of the transgenic plants close more rapidly than those of the wildtype plant. Based on carbohydrate analyses of cell walls, the leaves of the transgenic plants contain less wall-bound xyloglucan than those of the wild-type plants. In situ xyloglucan endotransglucosylase activity shows that the incorporation of whole xyloglucan, potentially for wall tightening, occurrs in the parenchyma cells (motor cells) of the petiolule pulvinus attached to the main vein, although the transgenic plant incorporates less whole xyloglucan than the wild type plant. These observations support the hypothesis that the paracrystalline sites of cellulose microfibrils are attacked by poplar cellulase, which loosens xyloglucan intercalation, resulting in an irreversible wall modification. This process could be the reason why the overexpression of poplar cellulase both promotes plant growth and disturbs the biological clock of the plant by altering the closing movements of the leaves of the plant; Populus alba [Hartati 2008]
- overexpressed in Escherichia coli; unidentified microorganism [Voget 2006]
- overexpressed in Escherichia coli strain BL21; Thermotoga petrophila [Ul Haq 2015]
- overexpression in Escherichia coli; uncultured microorganism [Feng 2007]
- overexpression in Escherichia coli with a His-Tag based expression vector; Cytophaga hutchinsonii [Louime 2007]
- overproduction in Escherichia coli; Acetivibrio thermocellus [Beguin 1988]
- overproduction in Humicola insolens; Staphylotrichum coccosporum [Koga 2008]
- phylogenetic analysis and tree; Gloeophyllum trabeum, Thermothelomyces thermophilus [Berto 2019]
- recombinant expression of C-termially His6-tagged enzyme in Pichia pastoris strain GS115; Thermochaetoides thermophila [Li 2018b]
- recombinant expression of FnCel5A in Escherichia coli strain BL21, method evaluation and optimization for overproduction and up-scaling to be used in production of bioethanol and biofuel; Fervidobacterium nodosum [Mohammad 2019]
- recombinant expression of His-tagged enzyme in Escherichia coli strain BL21(DE3)pLysS; Acetivibrio thermocellus [Urresti 2018]
- recombinant expression of soluble enzyme chimeric mutant CtGH1-L1-CtGH5-F194A in Escherichia coli strain BL21; Acetivibrio thermocellus [Nath 2019]
- recombinant expression of wild-type and mutant enzymes in Escherichia coli strain BL21 CodonPlus (DE3) RP, subcloning in Escherichia coli strain TOP10; Streptomyces sp. G12 [Cecchini 2018]
- selenomethionine-substituted CMCax is overexpressed in Escherichia coli B834 Codon Plus (DE3)-IRL (Stratagene) with a (His)6-tag at the N-terminus in place of the signal peptide; Komagataeibacter xylinus [Yasutake 2006]
- sequence comparisons, design and production of a chimeric enzyme library, recombinant expression of wild-type and mutant enzymes in Pichia pastoris strain GS115; Rasamsonia emersonii, Stegonsporium opalus [Zheng 2018]
- sequence comparisons, recombinant expression of His-tagged enzyme in Pichia pastoris strain GS115; Aspergillus glaucus [Li 2018a]
- sequence comparisons, recombinant expression of wild-type and mutant enzymes in Pichia pastoris strain GS115; Aspergillus niger [Zheng 2018]
- sequencing of gut transcriptome; Thermobia domestica [Pothula 2019]
- shorter version mutants exhibiting activity at 80°C are expressed in Escherichia coli with a C-terminal His6 tag to facilitate purification using immobilized-metal affinity chromatography. Both the wild type and the deletion mutants are highly expressed in Escherichia coli after IPTG induction; Pyrococcus horikoshii [Yang 2012]
- termite enzyme gene expression analyses by real-time quantitative PCR; Reticulitermes speratus [Shimada 2010]
- The gene encoding for the thermoactive endoglucanase is derived from a metagenomic gene library based on a mixed culture grown anaerobically on cellulose at 70 C and pH 7. The recombinant endoglucanase is actively expressed in Escherichia coli TunerTM(DE3)pLacI by induction with 1 mM IPTG.; Pseudomonas putida [Hilterhaus 2008]
- transient expression of SnEG54 in the cytosol of HeLa and HEK-293T cells; Mesocentrotus nudus [Okumura 2010]
- truncated enzyme form purified from recombinant Escherichia coli; Ruminococcus albus [Ohara 2000]
- truncated mutants are constructed by deleting five residues from C-termini of endoglucanase catalytic domain. The truncated gene is inserted into the expression vector pET11a (Novagen, Madison, WI). The constructed plasmids are introduced into Escherichia coli strain BL21(DE3); Pyrococcus horikoshii [Kim 2010b]
- wild-type enzyme and mutant enzymes E186Q and E359Q, expression in Escherichia coli; Acetivibrio thermocellus [Kitago 2007]

Purification:
- 1,4-beta-glucanase I and II; Pisum sativum [MacLachlan 1988]
- 50°C, pH 6.0; Melanocarpus albomyces [Szijarto 2008]
- 9.5 cellulase, acid cellulases, and membrane-bound cellulase; Phaseolus vulgaris [Durbin 1988]
- a chimeric xylanase/endoglucanase with an internal cellulase-binding domain by fusing the Bacillus subtilis xyn gene fragment to the 5'-end of the Cellulomonas fimi cenA, expressed in Escherichia coli; Cellulomonas fimi [Tomme 1994]
- affinity chromatography on Ni-NTA column; Bacillus subtilis [Wang 2009a]
- ammonium sulfate precipitation and various column chromatography on fast protein liquid chromatography system to homogeneity; Aspergillus oryzae [Javed 2008]
- by Ni-NTA column purification and pretreatment by heat denaturation to remove accompanying proteins; Pseudomonas putida [Hilterhaus 2008]
- catalytic core domain; Pseudoalteromonas haloplanktis [Violot 2003]
- cellulase 4.5 and cellulase 4.8; Phaseolus vulgaris [Lew 1974]
- cellulase A and B; Coniophora cerebella [Goksoyr 1980]
- cellulase A, B and C; Pseudomonas fluorescens [Yamane 1970]
- cellulase I and II; Sporocytophaga myxococcoides, Fusarium verticillioides [Goksoyr 1988, Matsumoto 1974]
- cellulase I, II and III; Thermoascus aurantiacus [Shepherd 1988]
- cellulase II-A and II-B; Trichoderma viride [Okada 1975a]
- cellulase III; Trichoderma viride [Okada 1976]
- centrifuged at 12,000 x g for 10 min to remove cell depris, hot shock, ultrafiltration, dialysis, gel filtration; Phialophora sp. CGMCC 3328 [Zhao 2012]
- CMCase I; Robillarda sp. [Yoshigi 1988]
- combination of ammonium sulfate precipitation, gel filtration, and ion exchange chromatographic techniques; Bacillus sp. (in: Bacteria) [Saleem 2008]
- deletion of the C-terminal region facilitates expression of soluble protein and has no effect on enzyme activity. Therefore the wild-type enzyme (389 amino acids) is expressed with both N (28 residues)- and C (42 residues)-terminal truncations; Pyrococcus horikoshii [Yang 2012]
- endo-beta-1,4-glucanase E1, E2 and E3; Bacillus subtilis [Aa 1994]
- endoglucanase 35; Fomitopsis palustris [Yoon 2007]
- endoglucanase 47; Fomitopsis palustris [Yoon 2007]
- endoglucanase E1, E3a and E4; Trichoderma koningii [Wood 1978]
- endoglucanase EG25; Chrysosporium lucknowense [Bukhtojarov 2004a]
- endoglucanase EG28; Chrysosporium lucknowense [Bukhtojarov 2004a]
- endoglucanase EG44; Chrysosporium lucknowense [Bukhtojarov 2004a]
- endoglucanase EG47; Chrysosporium lucknowense [Bukhtojarov 2004b]

References:
[Shepherd 1988] Shepherd, M.G.; Cole, A.L.; Tong, C.C. Cellulases from Thermoascus aurantiacus (1988), Methods Enzymol., 160, 300-307.
[MacLachlan 1988] MacLachlan, G. beta-Glucanases from Pisum sativum (1988), Methods Enzymol., 160, 382-391.
[Beguin 1988] Beguin, P.; Joliff, G.; Juy, M.; Amit, A.G.; Millet, J.; Poljak, R.J.; Aubert, J.P. Crystalline endoglucanase D from Clostridium thermocellum overproduced in Escherichia coli (1988), Methods Enzymol., 160, 355-362.
[Durbin 1988] Durbin, M.L.; Lewis, L.N. Cellulases in Phaseolus vulgaris (1988), Methods Enzymol., 160, 342-351.
[Goksoyr 1988] Goksoyr, J. Cellulases from Sporocytophaga myxococcoides (1988), Methods Enzymol., 160, 338-342.
[Aa 1994] Aa, K.; Flengsrud, R.; Lindahl, V.; Tronsmo, A. Characterization of production and enzyme properties of an endo-beta-1,4-glucanase from Bacillus subtilis CK-2 isolated from compost soil (1994), Antonie van Leeuwenhoek, 66, 319-326.
[Yoshigi 1988] Yoshigi, N.; Taniguchi, H.; Sasaki, T. Purification and properties of a new endo-cellulase from Robillarda sp. Y-20 (1988), Agric. Biol. Chem., 52, 1389-1396.
[Iyo 1996] Iyo, A.H.; Forsberg, C.W. Endoglucanase from Fibrobacter succinogenes S85 belongs to a class of enzymes characterized by a basic C-terminal domain (1996), Can. J. Microbiol., 42, 934-943.
[Goksoyr 1980] Goksoyr, J.; Eriksen, J. Cellulases (1980), Econ. Microbiol., 5, 283-330.
[Wood 1978] Wood, T.M.; McCrae, S.I. The cellulase of Trichoderma koningii. Purification and properties of some endoglucanase components with special reference to their action on cellulose when acting alone and in synergism with the cellobiohydrolase (1978), Biochem. J., 171, 61-72.
[Okada 1975a] Okada, G. Enzymatic studies on a cellulase system of Trichoderma viride. II. Purification and properties of two cellulases (1975), J. Biochem., 77, 33-42.
[Okada 1976] Okada, G. Enzymatic studies on a cellulase system of Trichoderma viride. IV. Purification and properties of a less-random type cellulase (1976), J. Biochem., 80, 913-922.
[Matsumoto 1974] Matsumoto, K.; Endo, Y.; Tamiya, N.; Kano, M.; Miyauchi, K.; Abe, J. Studies on cellulase produced by the phytopathogens. Purification and enzymatic properties of cellulase of Fusarium moniliforme (1974), J. Biochem., 76, 563-572.
[Lew 1974] Lew, F.T.; Lewis, L.N. Purification and properties of cellulase from Phaseolus vulgaris (1974), Phytochemistry, 13, 1359-1366.
[Yamane 1970] Yamane, K.; Suzuki, H.; Nisizawa, K. Purification and properties of extracellular and cell-bound cellulase components of Pseudomonas fluorescens var. cellulosa (1970), J. Biochem., 67, 19-35.
[Tomme 1994] Tomme, P.; Gilkes, N.R.; Miller Jr., R.C.; Warren, A.J.; Kilburn, D.G. An internal cellulose-binding domain mediates adsorption of an engineered bifunctional xylanase/cellulase (1994), Protein Eng., 7, 117-123.
[Maglione 1992] Maglione, G.; Matsushita, O.; Russell, J.B.; Wilson, D.B. Properties of a genetically reconstructed Prevotella ruminicola endoglucanase (1992), Appl. Environ. Microbiol., 58, 3593-3597.
[Koo 1998] Koo, H.M.; Song, S.H.; Pyun, Y.R.; Kim, Y.S. Expression and characterization of CMCax having beta-1,4-endoglucanase activity fom Acetobacter xylinum (1998), J. Biochem. Mol. Biol., 31, 53-57.
[Violot 2003] Violot, S.; Haser, R.; Sonan, G.; Georlette, D.; Feller, G.; Aghajari, N. Expression, purification, crystallization and preliminary X-ray crystallographic studies of a psychrophilic cellulase from Pseudoalteromonas haloplanktis (2003), Acta Crystallogr. Sect. D, 59, 1256-1258.
[Ohara 2000] Ohara, H.; Noguchi, J.; Karita, S.; Kimura, T.; Sakka, K.; Ohmiya, K. Sequence of egV and properties of EgV, a Ruminococcus albus endoglucanase containing a dockerin domain (2000), Biosci. Biotechnol. Biochem., 64, 80-88.
[Gaudin 2000] Gaudin, C.; Belaich, A.; Champ, S.; Belaich, J.P. CelE, a multidomain cellulase from Clostridium cellulolyticum: a key enzyme in the cellulosome? (2000), J. Bacteriol., 182, 1910-1915.
[Molhoj 2001] Molhoj, M.; Ulvskov, P.; Dal Degan, F. Characterization of a functional soluble form of a Brassica napus membrane-anchored endo-1,4-beta-glucanase heterologously expressed in Pichia pastoris (2001), Plant Physiol., 127, 674-684.
[Bukhtojarov 2004a] Bukhtojarov, F.E.; Ustinov, B.B.; Salanovich, T.N.; Antonov, A.I.; Gusakov, A.V.; Okunev, O.N.; Sinitsyn, A.P. Cellulase complex of the fungus Chrysosporium lucknowense: isolation and characterization of endoglucanases and cellobiohydrolases (2004), Biochemistry, 69, 542-551.
[Bukhtojarov 2004b] Bukhtojarov, F.E.; Ustinov, B.B.; Salanovich, T.N.; Antonov, A.I.; Gusakov, A.V.; Okunev, O.N.; Sinitsyn, A.P. Cellulase complex of the fungus Chrysosporium lucknowense: isolation and characterization of endoglucanases and cellobiohydrolases (2004), Biokhimiya, 69, 542-551.
[Sandgren 2005] Sandgren, M.; Stahlberg, J.; Mitchinson, C. Structural and biochemical studies of GH family 12 cellulases: improved thermal stability, and ligand complexes (2005), Prog. Biophys. Mol. Biol., 89, 246-291.
[Louime 2007] Louime, C.; Abazinge, M.; Johnson, E.; Latinwo, L.; Ikediobi, C.; Clark, A.M. Molecular cloning and biochemical characterization of a family-9 endoglucanase with an unusual structure from the gliding bacteria Cytophaga hutchinsonii (2007), Appl. Biochem. Biotechnol., 141, 127-138.
[Feng 2007] Feng, Y.; Duan, C.J.; Pang, H.; Mo, X.C.; Wu, C.F.; Yu, Y.; Hu, Y.L.; Wei, J.; Tang, J.L.; Feng, J.X. Cloning and identification of novel cellulase genes from uncultured microorganisms in rabbit cecum and characterization of the expressed cellulases (2007), Appl. Microbiol. Biotechnol., 75, 319-328.
[Kim 2007] Kim, H.W.; Takagi, Y.; Hagihara, Y.; Ishikawa, K. Analysis of the putative substrate binding region of hyperthermophilic endoglucanase from Pyrococcus horikoshii (2007), Biosci. Biotechnol. Biochem., 71, 2585-2587.
[Kitago 2007] Kitago, Y.; Karita, S.; Watanabe, N.; Kamiya, M.; Aizawa, T.; Sakka, K.; Tanaka, I. Crystal structure of Cel44A, a glycoside hydrolase family 44 endoglucanase from Clostridium thermocellum (2007), J. Biol. Chem., 282, 35703-35711.
[Voget 2006] Voget, S.; Steele, H.L.; Streit, W.R. Characterization of a metagenome-derived halotolerant cellulase (2006), J. Biotechnol., 126, 26-36.
[Yoon 2007] Yoon, J.J.; Cha, C.J.; Kim, Y.S.; Son, D.W.; Kim, Y.K. The brown-rot basidiomycete Fomitopsis palustris has the endo-glucanases capable of degrading microcrystalline cellulose (2007), J. Microbiol. Biotechnol., 17, 800-805.
[Yasutake 2006] Yasutake, Y.; Kawano, S.; Tajima, K.; Yao, M.; Satoh, Y.; Munekata, M.; Tanaka, I. Structural characterization of the Acetobacter xylinum endo-beta-1,4-glucanase CMCax required for cellulose biosynthesis (2006), Proteins, 64, 1069-1077.
[Javed 2008] Javed, M.R.; Rashid, M.H.; Nadeem, H.; Riaz, M.; Perveen, R. Catalytic and Thermodynamic Characterization of Endoglucanase (CMCase) from Aspergillus oryzae cmc-1 (2008), Appl. Biochem. Biotechnol., 157, 483-497.
[Koga 2008] Koga, J.; Baba, Y.; Shimonaka, A.; Nishimura, T.; Hanamura, S.; Kono, T. Purification and characterization of a new family 45 endoglucanase, STCE1, from Staphylotrichum coccosporum and its overproduction in Humicola insolens (2008), Appl. Environ. Microbiol., 74, 4210-4217.
[Hilterhaus 2008] Hilterhaus, L.; Minow, B.; Mueller, J.; Berheide, M.; Quitmann, H.; Katzer, M.; Thum, O.; Antranikian, G.; Zeng, A.P.; Liese, A. Practical application of different enzymes immobilized on sepabeads (2008), Bioprocess Biosyst. Eng., 31, 163-171.
[Wang 2009a] Wang, Y.; Yuan, H.; Wang, J.; Yu, Z. Truncation of the cellulose binding domain improved thermal stability of endo-beta-1,4-glucanase from Bacillus subtilis JA18 (2009), Biores. Technol., 100, 345-349.
[Szijarto 2008] Szijarto, N.; Siika-Aho, M.; Tenkanen, M.; Alapuranen, M.; Vehmaanperae, J.; Reczey, K.; Viikari, L. Hydrolysis of amorphous and crystalline cellulose by heterologously produced cellulases of Melanocarpus albomyces (2008), J. Biotechnol., 136, 140-147.
[Hartati 2008] Hartati, S.; Sudarmonowati, E.; Park, Y.W.; Kaku, T.; Kaida, R.; Baba, K.; Hayashi, T. Overexpression of poplar cellulase accelerates growth and disturbs the closing movements of leaves in sengon (2008), Plant Physiol., 147, 552-561.
[Saleem 2008] Saleem, M.; Akhtar, M.S.; Yasmin, R.; Zahid, M.; Malik, N.N.; Afzal, M.; Rajoka, M.I. Production, purification and characterization of beta-1,4-endoglucanase from a novel bacterial strain CTP-09 of a Bacillus sp (2008), Protein Pept. Lett., 15, 402-410.
[Rahman 2009a] Rahman, Z.; Shida, Y.; Furukawa, T.; Suzuki, Y.; Okada, H.; Ogasawara, W.; Morikawa, Y. Evaluation and characterization of Trichoderma reesei cellulase and xylanase promoters (2009), Appl. Microbiol. Biotechnol., 82, 899-908.
[Luo 2010] Luo, H.; Yang, J.; Yang, P.; Li, J.; Huang, H.; Shi, P.; Bai, Y.; Wang, Y.; Fan, Y.; Yao, B. Gene cloning and expression of a new acidic family 7 endo-beta-1,3-1,4-glucanase from the acidophilic fungus Bispora sp. MEY-1 (2010), Appl. Microbiol. Biotechnol., 85, 1015-1023.
[Deng 2010] Deng, Y.; Fong, S.S. Influence of culture aeration on the cellulase activity of Thermobifida fusca (2010), Appl. Microbiol. Biotechnol., 85, 965-974.
[Li 2009] Li, W.; Huan, X.; Zhou, Y.; Ma, Q.; Chen, Y. Simultaneous cloning and expression of two cellulase genes from Bacillus subtilis newly isolated from Golden Takin (Budorcas taxicolor Bedfordi) (2009), Biochem. Biophys. Res. Commun., 383, 397-400.
[Okumura 2010] Okumura, F.; Kameda, H.; Ojima, T.; Hatakeyama, S. Expression of recombinant sea urchin cellulase SnEG54 using mammalian cell lines (2010), Biochem. Biophys. Res. Commun., 395, 352-355.
[Rahman 2009b] Rahman, Z.; Shida, Y.; Furukawa, T.; Suzuki, Y.; Okada, H.; Ogasawara, W.; Morikawa, Y. Application of Trichoderma reesei cellulase and xylanase promoters through homologous recombination for enhanced production of extracellular beta-glucosidase I (2009), Biosci. Biotechnol. Biochem., 73, 1083-1089.
[Ahmed 2009] Ahmed, S.; Deka, D.; Jawed, M.; Goyal, D.; Fontes, C.; Goyal, A. Biochemical characterization of a recombinant derivative (CtLic26A-Cel5) of a cellulosomal cellulase from Clostridium thermocellum (2009), Curr. Trends Biotechnol. Pharm., 3, 56-63.
[Liu 2010] Liu, Y.; Yoshida, M.; Kurakata, Y.; Miyazaki, T.; Igarashi, K.; Samejima, M.; Fukuda, K.; Nishikawa, A.; Tonozuka, T. Crystal structure of a glycoside hydrolase family 6 enzyme, CcCel6C, a cellulase constitutively produced by Coprinopsis cinerea (2010), FEBS J., 277, 1532-1542.
[Shimada 2010] Shimada, K.; Maekawa, K. Changes in endogenous cellulase gene expression levels and reproductive characteristics of primary and secondary reproductives with colony development of the termite Reticulitermes speratus (Isoptera: Rhinotermitidae) (2010), J. Insect Physiol., 56, 1118-1124.
[Yang 2010] Yang, D.; Weng, H.; Wang, M.; Xu, W.; Li, Y.; Yang, H. Cloning and expression of a novel thermostable cellulase from newly isolated Bacillus subtilis strain I15 (2010), Mol. Biol. Rep., 37, 1923-1929.
[Bao 2011] Bao, L.; Huang, Q.; Chang, L.; Zhou, J.; Lu, H. Screening and characterization of a cellulase with endocellulase and exocellulase activity from yak rumen metagenome (2011), J. Mol. Catal. B, 73, 104-110.
[Kim 2011a] Kim, H.W.; Ishikawa, K. Functional analysis of hyperthermophilic endocellulase from Pyrococcus horikoshii by crystallographic snapshots (2011), Biochem. J., 437, 223-230.
[Cockburn 2011] Cockburn, D.; Clarke, A. Modulating the pH-activity profile of cellulase A from Cellulomonas fimi by replacement of surface residues (2011), Protein Eng., 24, 429-437.
[Yang 2012] Yang, T.C.; Legault, S.; Kayiranga, E.A.; Kumaran, J.; Ishikawa, K.; Sung, W.L. The N-terminal beta-sheet of the hyperthermophilic endoglucanase from Pyrococcus horikoshii is critical for thermostability (2012), Appl. Environ. Microbiol., 78, 3059-3067.
[Nakahira 2013] Nakahira, Y.; Ishikawa, K.; Tanaka, K.; Tozawa, Y.; Shiina, T. Overproduction of hyperthermostable beta-1,4-endoglucanase from the archaeon Pyrococcus horikoshii by tobacco chloroplast engineering (2013), Biosci. Biotechnol. Biochem., 77, 2140-2143.
[Klose 2012] Klose, H.; Röder, J.; Girfoglio, M.; Fischer, R.; Commandeur, U. Hyperthermophilic endoglucanase for in planta lignocellulose conversion (2012), Biotechnol. Biofuels, 5, 63.
[Kufner 2013] Kufner, K.; Lipps, G. Construction of a chimeric thermoacidophilic beta-endoglucanase (2013), BMC Biochem., 14, 11.
[Kishishita 2015] Kishishita, S.; Fujii, T.; Ishikawa, K. Heterologous expression of hyperthermophilic cellulases of archaea Pyrococcus sp. by fungus Talaromyces cellulolyticus (2015), J. Ind. Microbiol. Biotechnol., 42, 137-141.
[Zhao 2012] Zhao, J.; Shi, P.; Li, Z.; Yang, P.; Luo, H., Bai, Y., Wang, Y.; Yao, B. Two neutral thermostable cellulases from Phialophora sp. G5 act synergistically in the hydrolysis of filter paper (2012), Bioresour. Technol., 121, 404-410.
[Huang 2005b] Huang, Y.; Krauss, G.; Cottaz, S.; Driguez, H.; Lipps, G. A highly acid-stable and thermostable endo-beta-glucanase from the thermoacidophilic archaeon Sulfolobus solfataricus (2005), Biochem. J., 15, 581-588 .
[Kim 2010b] Kim, H.; Ishikawa, K. Structure of hyperthermophilie endocellulase from Pyrococcus horikoshii (2010), Proteins, 78, 496-500 .
[Ul Haq 2015] Ul Haq, I.; Muneer, B.; Hussain, Z.; Khan, M.; Afzal, S.; Majeed, S.; Akram, F.; Akmal, S. Thermodynamic and saccharification analysis of cloned GH12 endo-1,4-beta-glucanase from Thermotoga petrophila in a mesophilic host (2015), Protein Pept. Lett., 22, 785-794 .
[Urresti 2018] Urresti, S.; Cartmell, A.; Liu, F.; Walton, P.H.; Davies, G.J. Structural studies of the unusual metal-ion site of the GH124 endoglucanase from Ruminiclostridium thermocellum (2018), Acta Crystallogr. Sect. F, 74, 496-505 .
[Cecchini 2018] Cecchini, D.A.; Pepe, O.; Pennacchio, A.; Fagnano, M.; Faraco, V. Directed evolution of the bacterial endo-beta-1,4-glucanase from Streptomyces sp. G12 towards improved catalysts for lignocellulose conversion (2018), AMB Express, 8, 74 .
[Zheng 2018] Zheng, F.; Vermaas, J.; Zheng, J.; Wang, Y.; Tu, T.; Wang, X.; Xie, X.; Yao, B.; Beckham, G.; Luo, H. Activity and thermostability of GH5 endoglucanase chimeras from mesophilic and thermophilic parents (2018), Appl. Environ. Microbiol., 85, e02079-18 .
[Cha 2018] Cha, J.H.; Yoon, J.J.; Cha, C.J. Functional characterization of a thermostable endoglucanase belonging to glycoside hydrolase family 45 from Fomitopsis palustris (2018), Appl. Microbiol. Biotechnol., 102, 6515-6523 .
[Suleiman 2019] Suleiman, M.; Schroeder, C.; Klippel, B.; Schaefers, C.; Krueger, A.; Antranikian, G. Extremely thermoactive archaeal endoglucanase from a shallow marine hydrothermal vent from Vulcano Island (2019), Appl. Microbiol. Biotechnol., 103, 1267-1274 .
[de Araujo 2019] de Araujo, E.A.; de Oliveira Neto, M.; Polikarpov, I. Biochemical characterization and low-resolution SAXS structure of two-domain endoglucanase BlCel9 from Bacillus licheniformis (2019), Appl. Microbiol. Biotechnol., 103, 1275-1287 .
[Saxena 2018] Saxena, H.; Hsu, B.; de Asis, M.; Zierke, M.; Sim, L.; Withers, S.G.; Wakarchuk, W. Characterization of a thermostable endoglucanase from Cellulomonas fimi ATCC484 (2018), Biochem. Cell Biol., 96, 68-76 .
[Nath 2019] Nath, P.; Dhillon, A.; Kumar, K.; Sharma, K.; Jamaldheen, S.B.; Moholkar, V.S.; Goyal, A. Development of bi-functional chimeric enzyme (CtGH1-L1-CtGH5-F194A) from endoglucanase (CtGH5) mutant F194A and ?-1,4-glucosidase (CtGH1) from Clostridium thermocellum with enhanced activity and structural integrity (2019), Biores. Technol., 282, 494-501 .
[Daas 2018] Daas, M.J.A.; Nijsse, B.; van de Weijer, A.H.P.; Groenendaal, B.W.A.J.; Janssen, F.; van der Oost, J.; van Kranenburg, R. Engineering Geobacillus thermodenitrificans to introduce cellulolytic activity; expression of native and heterologous cellulase genes (2018), BMC Biotechnol., 18, 42 .
[Jeng 2019] Jeng, W.Y.; Liu, C.I.; Lu, T.J.; Lin, H.J.; Wang, N.C.; Wang, A.H. Crystal structures of the C-terminally truncated endoglucanase Cel9Q from Clostridium thermocellum complexed with cellodextrins and Tris (2019), ChemBioChem, 20, 295-307 .
[Berto 2019] Berto, G.L.; Velasco, J.; Tasso Cabos Ribeiro, C.; Zanphorlin, L.M.; Noronha Domingues, M.; Tyago Murakami, M.; Polikarpov, I.; de Oliveira, L.C.; Ferraz, A.; Segato, F. Functional characterization and comparative analysis of two heterologous endoglucanases from diverging subfamilies of glycosyl hydrolase family 45 (2019), Enzyme Microb. Technol., 120, 23-35 .
[Li 2018a] Li, Z.; Pei, X.; Zhang, Z.; Wei, Y.; Song, Y.; Chen, L.; Liu, S.; Zhang, S.H. The unique GH5 cellulase member in the extreme halotolerant fungus Aspergillus glaucus CCHA is an endoglucanase with multiple tolerance to salt, alkali and heat prospects for straw degradation applications (2018), Extremophiles, 22, 675-685 .
[Basit 2018] Basit, A.; Liu, J.; Miao, T.; Zheng, F.; Rahim, K.; Lou, H.; Jiang, W. Characterization of two endo-beta-1, 4-xylanases from Myceliophthora thermophila and their saccharification efficiencies, synergistic with commercial cellulase (2018), Front. Microbiol., 9, 233 .
[Chen 2018b] Chen, C.C.; Gao, G.J.; Kao, A.L.; Tsai, Z.C. Bi-functional fusion enzyme (EG-M-Xyn)EG-M-Xyn displaying endoglucanase and xylanase activities and its utility in improving lignocellulose degradation (2018), Int. J. Biol. Macromol., 111, 722-729 .
[Hua 2018] Hua, C.; Li, W.; Han, W.; Wang, Q.; Bi, P.; Han, C.; Zhu, L. Characterization of a novel thermostable GH7 endoglucanase from Chaetomium thermophilum capable of xylan hydrolysis (2018), Int. J. Biol. Macromol., 117, 342-349 .
[Zhao 2018] Zhao, J.; Guo, C.; Zhang, L.; Tian, C. Biochemical and functional characterization of a novel thermoacidophilic, heat and halo-ionic liquids tolerant endo-beta-1,4-glucanase from saline-alkaline lake soil microbial metagenomic DNA (2018), Int. J. Biol. Macromol., 118, 1035-1044 .
[Kim 2018] Kim, E.S.; Kim, B.S.; Kim, K.Y.; Woo, H.M.; Lee, S.M.; Um, Y. Aerobic and anaerobic cellulose utilization by Paenibacillus sp. CAA11 and enhancement of its cellulolytic ability by expressing a heterologous endoglucanase (2018), J. Biotechnol., 268, 21-27 .
[Boyce 2018] Boyce, A.; Walsh, G. Expression and characterisation of a thermophilic endo-1,4-beta-glucanase from Sulfolobus shibatae of potential industrial application (2018), Mol. Biol. Rep., 45, 2201-2211 .
[Li 2018b] Li, W.; Ji, P.; Zhou, Q.; Hua, C.; Han, C. Insights into the synergistic biodegradation of waste papers using a combination of thermostable endoglucanase and cellobiohydrolase from Chaetomium thermophilum (2018), Mol. Biotechnol., 60, 49-54 .
[Jensen 2018] Jensen, M.S.; Fredriksen, L.; MacKenzie, A.K.; Pope, P.B.; Leiros, I.; Chylenski, P.; Williamson, A.K.; Christopeit, T.; Ostby, H.; Vaaje-Kolstad, G.; Eijsink, V.G.H. Discovery and characterization of a thermostable two-domain GH6 endoglucanase from a compost metagenome (2018), PLoS ONE, 13, e0197862 .
[Mohammad 2019] Mohammad, S.F.; Feng, Y.; Yang, G. Optimization of cell culture and cell disruption processes to enhance the production of thermophilic cellulase FnCel5A in E.coli using response surface methodology (2019), PLoS ONE, 14, e0210595 .
[Pothula 2019] Pothula, R.; Shirley, D.; Perera, O.P.; Klingeman, W.E.; Oppert, C.; Abdelgaffar, H.M.Y.; Johnson, B.R.; Jurat-Fuentes, J.L. The digestive system in Zygentoma as an insect model for high cellulase activity (2019), PLoS ONE, 14, e0212505 .
[Li 2018c] Li, L.; Huang, C.; Zhao, F.; Deng, T.; Lin, Y.; Zheng, S.; Liang, S.; Han, S. Improved production and characterization of Volvariella volvacea endoglucanase 1 expressed in Pichia pastoris (2018), Protein Expr. Purif., 152, 107-113 .
[Schroeder 2018] Schroeder, C.; Burkhardt, C.; Busch, P.; Schirrmacher, G.; Claren, J.; Antranikian, G. Characterization of a theme C glycoside hydrolase family 9 endo-beta-glucanase from a biogas reactor metagenome (2018), Protein J., 37, 454-460 .